RHEA:83515: a neolactoside VI(3)-alpha-NeuNAc-nLc6Cer(d18:1(4E)) + GDP-beta-L-fucose = a neolactoside VI(3)-alpha-NeuAc,V(3)-alpha-Fuc-nLc6Cer(d18:1(4E)) + GDP + H(+)

Participants:
- a neolactoside VI(3)-alpha-NeuNAc-nLc6Cer(d18:1(4E)) [N-acetyl-α-neuraminosyl-(2→3)-β-D-galactosyl-(1→4)-N-acetyl-β-D-glucosaminyl-(1→3)-β-D-galactosyl-(1→4)-N-acetyl-β-D-glucosaminyl-(1→3)-β-D-galactosyl-(1→4)-β-D-glucosyl-(1↔1')-ceramide(d18:1(4E))(1−)]: CHEBI:144452; formula C70H118N4O41R, charge -1; SMILES *C(=O)N[C@@H](CO[C@@H]1O[C@H](CO)[C@@H](O[C@@H]2O[C@H](CO)[C@H](O)[C@H](O[C@@H]3O[C@H](CO)[C@@H](O[C@@H]4O[C@H](CO)[C@H](O)[C@H](O[C@@H]5O[C@H](CO)[C@@H](O[C@@H]6O[C@H](CO)[C@H](O)[C@H](O[C@]7(C(=O)[O-])C[C@H](O)[C@@H](NC(C)=O)[C@H]([C@H](O)[C@H](O)CO)O7)[C@H]6O)[C@H](O)[C@H]5NC(C)=O)[C@H]4O)[C@H](O)[C@H]3NC(C)=O)[C@H]2O)[C@H](O)[C@H]1O)[C@H](O)/C=C/CCCCCCCCCCCCC
- GDP-beta-L-fucose [GDP-β-L-fucose(2−)]: CHEBI:57273; formula C16H23N5O15P2, charge -2; SMILES C[C@@H]1O[C@H](OP(=O)([O-])OP(=O)([O-])OC[C@H]2O[C@@H](n3cnc4c(=O)[nH]c(N)nc43)[C@H](O)[C@@H]2O)[C@@H](O)[C@H](O)[C@@H]1O
- a neolactoside VI(3)-alpha-NeuAc,V(3)-alpha-Fuc-nLc6Cer(d18:1(4E)) [N-acetyl-α-neuraminosyl-(2→3)-β-D-galactosyl-(1→4)-[α-L-fucosyl-(1→3)]-N-acetyl-β-D-glucosaminyl-(1→3)-β-D-galactosyl-(1→4)-N-acetyl-β-D-glucosaminyl-(1→3)-β-D-galactosyl-(1→4)-β-D-glucosyl-(1↔1')-ceramide(d18:1(4E))(1−)]: CHEBI:144730; formula C76H128N4O45R, charge -1; SMILES *C(=O)N[C@@H](CO[C@@H]1O[C@H](CO)[C@@H](O[C@@H]2O[C@H](CO)[C@H](O)[C@H](O[C@@H]3O[C@H](CO)[C@@H](O[C@@H]4O[C@H](CO)[C@H](O)[C@H](O[C@@H]5O[C@H](CO)[C@@H](O[C@@H]6O[C@H](CO)[C@H](O)[C@H](O[C@]7(C(=O)[O-])C[C@H](O)[C@@H](NC(C)=O)[C@H]([C@H](O)[C@H](O)CO)O7)[C@H]6O)[C@H](O[C@@H]6O[C@@H](C)[C@@H](O)[C@@H](O)[C@@H]6O)[C@H]5NC(C)=O)[C@H]4O)[C@H](O)[C@H]3NC(C)=O)[C@H]2O)[C@H](O)[C@H]1O)[C@H](O)/C=C/CCCCCCCCCCCCC
- GDP [GDP(3−)]: CHEBI:58189; formula C10H12N5O11P2, charge -3; SMILES Nc1nc2c(ncn2[C@@H]2O[C@H](COP(=O)([O-])OP(=O)([O-])[O-])[C@@H](O)[C@H]2O)c(=O)[nH]1
- H(+) [hydron]: CHEBI:15378; formula H, charge 1; SMILES [H+]
Reaction SMILES (left to right): *C(=O)N[C@@H](CO[C@@H]1O[C@H](CO)[C@@H](O[C@@H]2O[C@H](CO)[C@H](O)[C@H](O[C@@H]3O[C@H](CO)[C@@H](O[C@@H]4O[C@H](CO)[C@H](O)[C@H](O[C@@H]5O[C@H](CO)[C@@H](O[C@@H]6O[C@H](CO)[C@H](O)[C@H](O[C@]7(C(=O)[O-])C[C@H](O)[C@@H](NC(C)=O)[C@]([H])([C@H](O)[C@H](O)CO)O7)[C@H]6O)[C@H](O)[C@H]5NC(C)=O)[C@H]4O)[C@H](O)[C@H]3NC(C)=O)[C@H]2O)[C@H](O)[C@H]1O)[C@H](O)/C=C/CCCCCCCCCCCCC.C[C@@H]1O[C@H](OP(=O)([O-])OP(=O)([O-])OC[C@H]2O[C@@H](N3/C=N\C4=C3N=C(N)NC4=O)[C@H](O)[C@@H]2O)[C@@H](O)[C@H](O)[C@@H]1O>>*C(=O)N[C@@H](CO[C@@H]1O[C@H](CO)[C@@H](O[C@@H]2O[C@H](CO)[C@H](O)[C@H](O[C@@H]3O[C@H](CO)[C@@H](O[C@@H]4O[C@H](CO)[C@H](O)[C@H](O[C@@H]5O[C@H](CO)[C@@H](O[C@@H]6O[C@H](CO)[C@H](O)[C@H](O[C@]7(C(=O)[O-])C[C@H](O)[C@@H](NC(C)=O)[C@]([H])([C@H](O)[C@H](O)CO)O7)[C@H]6O)[C@H](O[C@@H]6O[C@@H](C)[C@@H](O)[C@@H](O)[C@@H]6O)[C@H]5NC(C)=O)[C@H]4O)[C@H](O)[C@H]3NC(C)=O)[C@H]2O)[C@H](O)[C@H]1O)[C@H](O)/C=C/CCCCCCCCCCCCC.NC1=NC2=C(N=CN2[C@@H]2O[C@H](COP(=O)([O-])OP(=O)([O-])[O-])[C@@H](O)[C@H]2O)C(=O)N1.[H+]
Status: preliminary, chemically balanced.
Comment: Inferred from experimental evidence in RHEA:48356
Specific form of: a neolactoside VI(3)-alpha-NeuNAc-nLc6Cer + GDP-beta-L-fucose = a neolactoside VI(3)-alpha-NeuAc,V(3)-alphaFuc-nLc6Cer + GDP + H(+) (RHEA:48356)
